SOX21 (SRY-box transcription factor 21)
Homo sapiens, CollecTRI

Content: signed transcription factor to target gene interactions collected from curated and text-mined resources

Activated targets (1):
- OPRM1 (opioid receptor mu 1): GOA; PMID 12446692

Targets with no sign in the literature, counted as activated by default (1):
- HES5 (hes family bHLH transcription factor 5): ExTRI; PMID 22956844
